Protoporphyrin-IX biosynthesis in Wigglesworthia glossinidia brevipalpis

Class: Porphyrin-containing compound metabolism

Sub-pathway: 5-aminolevulinate from L-glutamyl-tRNA(Glu)
Step 1 of 2: Glutamyl-tRNA reductase, gene hemA (WIGBR3460), UniProt Q8D2K8, EC 1.2.1.70
  (S)-4-amino-5-oxopentanoate + tRNA(Glu) + NADP(+) = L-glutamyl-tRNA(Glu) + NADPH + H(+) [RHEA:12344]
  Function: Catalyzes the NADPH-dependent reduction of glutamyl-tRNA(Glu) to glutamate 1-semialdehyde (GSA).
  Evidence for the pathway: by sequence model
Step 2 of 2: Glutamate-1-semialdehyde 2,1-aminomutase, gene hemL (WIGBR0730), UniProt Q8D3C8, EC 5.4.3.8
  (S)-4-amino-5-oxopentanoate = 5-aminolevulinate [RHEA:14265]
  Cofactors: pyridoxal 5'-phosphate
  Location: Cytoplasm
  Evidence for the pathway: by sequence model

Sub-pathway: coproporphyrinogen-III from 5-aminolevulinate
Step 4 of 4: Uroporphyrinogen decarboxylase, gene hemE (WIGBR5080), UniProt Q8CWI5, EC 4.1.1.37
  uroporphyrinogen III + 4 H(+) = coproporphyrinogen III + 4 CO2 [RHEA:19865]
  Location: Cytoplasm
  Evidence for the pathway: by sequence model

Sub-pathway: protoporphyrinogen-IX from coproporphyrinogen-III (O2 route)
Step 1 of 1: Oxygen-dependent coproporphyrinogen-III oxidase, gene hemF (WIGBR5840), UniProt Q8D1X2, EC 1.3.3.3
  coproporphyrinogen III + O2 + 2 H(+) = protoporphyrinogen IX + 2 CO2 + 2 H2O [RHEA:18257]
  Cofactors: a divalent metal cation
  Location: Cytoplasm
  Function: Involved in the heme biosynthesis. Catalyzes the aerobic oxidative decarboxylation of propionate groups of rings A and B of coproporphyrinogen-III to yield the vinyl groups in protoporphyrinogen-IX.
  Evidence for the pathway: by sequence model
